Interplays of interleukin-23 (IL-23), IL-6, signal transducer and activator of transcription 3 (STAT3), and retinoid-related orphan receptor Gt (RORGt) in the differentiation of pathogenic T helper 17 (Th17) cells
Transcription Factor Retinoid-Related Orphan Receptor γt: A Promising Target for the Treatment of Psoriasis. Lipeng Tang, et al. Front Immunol. 2018;9:1210. PMC5988853, F2

Interplays of interleukin-23 (IL-23), IL-6, signal transducer and activator of transcription 3 (STAT3), and retinoid-related orphan receptor γt (RORγt) in the differentiation of pathogenic T helper 17 (Th17) cells. IL-23 and IL-6 signals activate the JAK–STAT signaling pathway, inducing a strong phosphorylation and dimerization of STAT3. STAT3 homodimers induce the expression and nuclear translocation of RORγt, which in turn promotes Th17 responses by activating Th17 gene promoters, including Il17a, Il17f, Il22, Il26, Il23r, Csf-2, Ccr6, and Ccl20. In addition, IL-23 signaling-induced transcription factor Blimp-1 enhances pathogenic Th17 function by co-localizes RORγt and STAT-3 at Il17a, Il23r, and Csf-2 enhancer sites.

Possible Homo sapiens genes, matched automatically to the figure's text: TYK2, JAK2, CCR6, CCL20, STAT3
